Transferred to 4.6.1.20
EC 3.1.27.4
Class: Hydrolases > Acting on ester bonds > Endoribonucleases producing 3'-phosphomonoesters

Comment:
Transferred entry: ribonuclease U2. Now EC 4.6.1.20, ribonuclease U2, since the primary reaction is that of a lyase

History:
EC 3.1.27.4 created 1978, modified 1981, deleted 2018
